Reaction: 15,15'-Dihydroxy-beta-carotene + Acceptor <=> 2 Retinal + Reduced acceptor
KEGG reaction R10085

[Equation]
15,15'-Dihydroxy-beta-carotene + Acceptor <=> 2 Retinal + Reduced acceptor

[Orthologs]
- beta-carotene 15,15'-dioxygenase (BCMO1, BCDO1, K00515): human BCO1

[Comment]
- last step of three-step reaction (see R00032, R10083+R10084+R10085)
